A KEGG ortholog group

## Pathways
  Cobalamin transport and metabolism (map04980)

This ortholog is transcobalamin-1.
KEGG ortholog K25741
Symbol: TCN1

## Genes in model organisms
  Homo sapiens (human): TCN1

## Cross-references
  GO: 0031419

## References
  Johnston J et al. Structure of the cDNA encoding transcobalamin I, a neutrophil granule protein. J Biol Chem 264:15754-7 (1989) PMID:2777761
